Conservation of the Ras post-translational modification pathway in Aspergillus fumigatus
Exploration of Aspergillus fumigatus Ras pathways for novel antifungal drug targets. Qusai Al Abdallah, et al. Front Microbiol. 2015;6:128. PMC4341556, F1

Conservation of the Ras post-translational modification pathway in Aspergillus fumigatus. (A) Ras proteins transit a series of post-translational modifications to reach the plasma membrane. These include: (1) farnesylation of cytoplasmic Ras on a conserved cysteine residue by a dual subunit, protein farnesyltransferase enzyme complex; (2) cleavage of the C-terminal CAAX motif; (3) methylation of the processed C-terminus; and (4) palmitoylation of conserved cysteine residues upstream of the CAAX motif. Farnesylation is prerequisite for association with the endoplasmic reticulum, whereas palmitoylation is required for stable association with the plasma membrane. Inhibitors with activity against these processes in A. fumigatus include manumycin A and 2-bromopalmitate, targeting farnesylation and palmitoylation, respectively. FT = farnesyltransferase; RCE = Ras converting enzyme; ICMT = isoprenylcysteine carboxymethyltransferase; PAT = palmitoyltransferase. (B) Homologs of the protein components of the Ras post-translational modification pathway are shown. Protein lengths in amino acids (aa) are included with the GenBank accession numbers. Identity (%) was determined using protein alignments in Lasergene software (DNAstar). For reference, homologs of the yeast pathway are given in parentheses next to the A. fumigatus Af293 systematic name (right column).
